Curated chemical-gene interactions, Comparative Toxicogenomics Database
Organism: Homo sapiens

Interactions in context:
- [quizartinib co-treated with the compound co-treated with Chloroquine] results in increased transport of and affects the localization of CTSA protein (PMID 30821613)
- [quizartinib co-treated with the compound co-treated with Chloroquine] results in increased transport of and affects the localization of CTSB protein (PMID 30821613)
- [quizartinib co-treated with the compound co-treated with Chloroquine] results in increased transport of and affects the localization of CTSD protein (PMID 30821613)
- the compound inhibits the reaction [Particulate Matter results in increased expression of CXCL8 mRNA] (PMID 28867211)
- the compound inhibits the reaction [Particulate Matter results in increased expression of CXCL8 protein] (PMID 28867211)
- aloxistatin inhibits the reaction [[quizartinib co-treated with the compound] results in increased degradation of DDX3X protein] (PMID 30821613)
- Chloroquine inhibits the reaction [[quizartinib co-treated with the compound] results in increased degradation of DDX3X protein] (PMID 30821613)
- LAMP2 protein alternative form affects the reaction [[quizartinib co-treated with the compound co-treated with Chloroquine] results in increased transport of and affects the localization of DDX3X protein] (PMID 30821613)
- leupeptin inhibits the reaction [[quizartinib co-treated with the compound] results in increased degradation of DDX3X protein] (PMID 30821613)
- [quizartinib co-treated with the compound co-treated with Chloroquine] results in increased transport of and affects the localization of DDX3X protein (PMID 30821613)
- [quizartinib co-treated with the compound] results in increased degradation of DDX3X protein (PMID 30821613)
- [6-Aminonicotinamide co-treated with the compound] results in increased degradation of EIF4A1 protein (PMID 30821613)
- aloxistatin inhibits the reaction [[quizartinib co-treated with the compound] results in increased degradation of EIF4A1 protein] (PMID 30821613)
- Chloroquine inhibits the reaction [[quizartinib co-treated with the compound] results in increased degradation of EIF4A1 protein] (PMID 30821613)
- LAMP2 protein alternative form affects the reaction [[quizartinib co-treated with the compound co-treated with Chloroquine] results in increased transport of and affects the localization of EIF4A1 protein] (PMID 30821613)
- leupeptin inhibits the reaction [[quizartinib co-treated with the compound] results in increased degradation of EIF4A1 protein] (PMID 30821613)
- [quizartinib co-treated with the compound co-treated with Chloroquine] results in increased transport of and affects the localization of EIF4A1 protein (PMID 30821613)
- [quizartinib co-treated with the compound] results in increased degradation of EIF4A1 protein (PMID 30821613)
- aloxistatin inhibits the reaction [[quizartinib co-treated with the compound] results in increased degradation of EIF4H protein] (PMID 30821613)
- Chloroquine inhibits the reaction [[quizartinib co-treated with the compound] results in increased degradation of EIF4H protein] (PMID 30821613)
- LAMP2 protein alternative form affects the reaction [[quizartinib co-treated with the compound co-treated with Chloroquine] results in increased transport of and affects the localization of EIF4H protein] (PMID 30821613)
- leupeptin inhibits the reaction [[quizartinib co-treated with the compound] results in increased degradation of EIF4H protein] (PMID 30821613)
- [quizartinib co-treated with the compound co-treated with Chloroquine] results in increased transport of and affects the localization of EIF4H protein (PMID 30821613)
- [quizartinib co-treated with the compound] results in increased degradation of EIF4H protein (PMID 30821613)
- LAMP2 protein alternative form affects the reaction [[quizartinib co-treated with the compound co-treated with Chloroquine] results in increased transport of and affects the localization of HK2 protein] (PMID 30821613)
- [quizartinib co-treated with the compound co-treated with Chloroquine] results in increased transport of and affects the localization of HK2 protein (PMID 30821613)
- [quizartinib co-treated with the compound co-treated with Chloroquine] results in increased transport of and affects the localization of HSPA8 protein alternative form (PMID 30821613)
- the compound inhibits the reaction [Particulate Matter results in increased expression of IL6 mRNA] (PMID 28867211)
- the compound inhibits the reaction [Particulate Matter results in increased expression of IL6 protein] (PMID 28867211)
- LAMP2 protein alternative form affects the reaction [[quizartinib co-treated with the compound co-treated with Chloroquine] results in increased transport of and affects the localization of LAMP2 protein] (PMID 30821613)
- LAMP2 protein alternative form affects the reaction [[quizartinib co-treated with the compound co-treated with Chloroquine] results in increased transport of and affects the localization of NFKBIA protein] (PMID 30821613)
- [quizartinib co-treated with the compound co-treated with Chloroquine] results in increased transport of and affects the localization of LAMP2 protein (PMID 30821613)
- [quizartinib co-treated with the compound co-treated with Chloroquine] results in increased transport of and affects the localization of LAMP2 protein alternative form (PMID 30821613)
- the compound inhibits the reaction [Particulate Matter results in increased expression of MAP1LC3B protein] (PMID 28867211)
- [quizartinib co-treated with the compound co-treated with Chloroquine] results in increased transport of and affects the localization of NFKBIA protein (PMID 30821613)
- the compound inhibits the reaction [Particulate Matter results in increased expression of RELA protein] (PMID 28867211)
- the compound inhibits the reaction [Particulate Matter results in increased expression of RELA protein modified form] (PMID 28867211)

Effects on cell and tissue processes:
- [quizartinib co-treated with the compound] results in increased chaperone-mediated autophagy, in Breast, Cell Line, Tumor (PMID 30821613)
- [[quizartinib co-treated with the compound] results in increased chaperone-mediated autophagy] which results in increased lysosomal transport, in Breast, Cell Line, Tumor (PMID 30821613)
- [quizartinib co-treated with the compound] results in increased lysosomal transport, in Breast, Cell Line, Tumor (PMID 30821613)
- the compound results in decreased macroautophagy, in Breast, Cell Line, Tumor (PMID 30821613)
- the compound inhibits the reaction [Particulate Matter results in increased positive regulation of NF-kappaB transcription factor activity], in Bronchi, Epithelial Cells, Cell Line (PMID 28867211)
- the compound inhibits the reaction [sodium arsenite results in increased positive regulation of protein catabolic process], in MCF-7 Cells (PMID 30528433)
- LAMP2 protein alternative form affects the reaction [[quizartinib co-treated with the compound] results in decreased translation], in Ovary, Cell Line, Tumor (PMID 30821613)
- [quizartinib co-treated with the compound] results in decreased translation, in Ovary, Cell Line, Tumor (PMID 30821613)

Compound: spautin-1 (MeSH C000591235)
